Co-expression network of flowering-related genes
Integrated DNA methylome and transcriptome analysis reveals the ethylene-induced flowering pathway genes in pineapple. Jiabin Wang, et al. Sci Rep. 2017;7:17167. PMC5719354, Figure 4

The co-expression network of flowering-related genes. FTLs are shown in red. The different colors of the nodes represent gene clusters: yellow, clusters showing a positive response to HE; green, clusters showing a negative response to HE; steelblue, clusters with a positive response to LE; blue, clusters with no significant response to HE or LE.

Automatic matches of the figure's words to Homo sapiens gene names (unchecked): COL4A2, COL4A5, COL4A1, COL4A6, NECTIN1, CRY1, SPIN1, COL9A2, ETF1, RGL1, NPR1, MYO1C, GCNT2, COL4A4, ICE1, COL4A3
